Curated chemical-gene interactions, Comparative Toxicogenomics Database
Organism: Homo sapiens

Interactions in context:
- CYP2E1 protein results in increased metabolism of the compound (PMID 1538706)

Compound: methylformamide (MeSH C002950)
